MRP4 (SGD:S000000996)
GO-CAM causal activity model. Organism: Saccharomyces cerevisiae S288C.

Annotated activities:
- MRP4 acts in mitochondrial translation [PMID 11278769]
- MRP4 has structural constituent of ribosome [PMID 11278769]
Other statements:
- MRP4 (located in mitochondrion) [PMID 16823961]
- MRP4 (part of mitochondrial small ribosomal subunit) [PMID 11278769]